A pathway in Homo sapiens.

Interactions:
- GCKR -| Glucokinase (GCK) (PMID 22281838)
- GCKR -> Familial hypertriglyceridemia (PMID 26561703, 20657596)
- Glucokinase (GCK) -> Malonyl-CoA (PMID 22281838)
- Malonyl-CoA => Fatty acid (catalysed by FAS; PMID 21811631)
- Fatty acid => Acyl-CoA (catalysed by Acyl-CoA synthetase (ACSS1); PMID 21811631)
- Acyl-CoA => Triglyceride (catalysed by DGAT2; PMID 21811631)
- Triglyceride -> PDIA2:MTTP complex (dashed line; PMID 32557261)
- PDIA2:MTTP complex -> Triglyceride (dashed line; PMID 32557261)
- Triglyceride stimulates VLDL (PMID 22281838)
- VLDL => IDL (catalysed by GPIHBP1:LPL complex (itself stimulated by APOC2 (itself catalysed by APOA5)); PMID 26247089, 29100061)
- VLDL => HDL (catalysed by CETP; PMID 26247089, 23055695, 24426196)
- IDL -> LRP1 (dashed line; transport; PMID 31676439)
- IDL => LDL (catalysed by LIPC; PMID 26247089, 24426196)
- IDL => HDL (catalysed by CETP; PMID 26247089, 23055695, 24426196)
- LRP1 -> (Cholesterol, Triglyceride, Phospholipid) (dashed line; transport; PMID 22461740)
- LDL -> LDLR (dashed line; transport; PMID 31676439, 22461740)
- LDLR -> (Cholesterol, Triglyceride, Phospholipid) (dashed line; transport; PMID 22461740)
- HDL => VLDL (catalysed by CETP; PMID 26247089, 23055695)
- HDL => IDL (catalysed by CETP; PMID 26247089, 23055695, 24426196)
- LMF1 stimulates LPL (catalysed by SEL1L; PMID 29100061)
- LPL binds GPIHBP1 (dashed line; PMID 29100061)
- GPIHBP1 => GPIHBP1:LPL complex (PMID 29100061)
- Familial hyperlipidemia -> Type IV
- Type IV -> Familial hypertriglyceridemia
- APOA5 -> Familial hypertriglyceridemia (PMID 26561703, 20657596)
- Cholesterol => HDL (catalysed by LCAT; PMID 28766509)
- Lipoprotein => HDL (catalysed by APOA2:APOA4:APOA1:PLTP complex; PMID 30249788, 30333156, 28766509, 32120838, 31462513)

Genes and proteins (22): DGAT2, GCK, GCKR, FAS, SEL1L, APOA2, LRP1, APOA4, CETP, LIPC, APOA1, LCAT, LDLR, PLTP, LPL, LMF1, GPIHBP1, APOC2, APOA5, ACSS1, PDIA2, MTTP

Metabolites: Malonyl-CoA, VLDL, Cholesterol, HDL, LDL, Lipoprotein, IDL, Fatty acid, Acyl-CoA, Triglyceride, Phospholipid

This is the pathway: Familial hyperlipidemia type 4
Homo sapiens pathway, WikiPathways WP5111
Classified as: disease pathway; hyperlipoproteinemia type IV; familial hyperlipidemia; hepatocyte

Familial hyperlipidemias are classified according to the Fredrickson classification. Type IV familial hyperlipidemia is also known as familial hypertriglyceridemia. Typ IV is mostly linked to in increased VLDL within the blood. This is from both an increased production as well as a decreased elimination of VLDL. 
The increased production is caused by mutations of GCKR. This gene inhibits glucokinase, which would lead to less triglycerides produced in the liver. These triglycerides would then increase the amount of VLDL in the blood. Mutations in GCKR would therefore lead to increased VLDL. 
A decreased elimination is caused by APOA5. APOA5 plays a role in the hydrolysis of VDLD by LPL. Mutations in this gene would therefore lead to a decrease of this hydrolysis.

Diagram labels: Liver; Legend; Gene/protein; Metabolite
Literature for components:
- CETP: PMID 24426196
References:
- Liu M et al. (2019) N-terminal mutation of apoA-I and interaction with ABCA1 reveal mechanisms of nascent HDL biogenesis. J Lipid Res. PMID 30249788
- Tosheska Trajkovska K et al. (2017) High-density lipoprotein metabolism and reverse cholesterol transport: strategies for raising HDL cholesterol. Anatol J Cardiol. PMID 28766509
- Lucero D et al. (2020) Interleukin 10 promotes macrophage uptake of HDL and LDL by stimulating fluid-phase endocytosis. Biochim Biophys Acta Mol Cell Biol Lipids. PMID 31676439
- Huang A et al. (2018) Sexually Dimorphic Regulation of EET Synthesis and Metabolism: Roles of Estrogen. Front Pharmacol. PMID 30420806
- Rhainds D et al. (2004) The role of scavenger receptor class B type I (SR-BI) in lipid trafficking. defining the rules for lipid traders. Int J Biochem Cell Biol. PMID 14592533
- Johansen CT et al. (2010) Excess of rare variants in genes identified by genome-wide association study of hypertriglyceridemia. Nat Genet. PMID 20657596
- Pillois X et al. (2012) Constitutive inhibition of plasma CETP by apolipoprotein C1 is blunted indyslipidemic patients with coronary artery disease. J Lipid Res. PMID 22474067
- Geller AS et al. (2018) Genetic and secondary causes of severe HDL deficiency and cardiovascular disease. J Lipid Res. PMID 30333156
- Jeong YS et al. (2011) Integrated expression profiling and genome-wide analysis of ChREBP targets reveals the dual role for ChREBP in glucose-regulated gene expression. PLoS One. PMID 21811631
- Gaudet D et al. (2014) Targeting APOC3 in the familial chylomicronemia syndrome. N Engl J Med. PMID 25470695
- Boughanem H et al. (2020) Association between theAPOA2rs3813627 Single Nucleotide Polymorphism and HDL and APOA1 Levels Through BMI. Biomedicines. PMID 32120838
- Ayhan H et al. (2017) SCARB1Gene Polymorphisms and HDL Subfractions in Coronary Artery Disease. In Vivo. PMID 28882953
- Chait A et al. (2000) Hypertriglyceridemia: Pathophysiology, Role of Genetics, Consequences, and Treatment . PMID 26561703
- Burnett JR et al. (1993) Familial Lipoprotein Lipase Deficiency . PMID 20301485
- Feingold KR (2000) Introduction to Lipids and Lipoproteins . PMID 26247089
- Stefanutti C (2020) Lomitapide-a Microsomal Triglyceride Transfer Protein Inhibitor for Homozygous Familial Hypercholesterolemia. Curr Atheroscler Rep. PMID 32557261
- Obinata H et al. (2019) Identification of ApoA4 as a sphingosine 1-phosphate chaperone in ApoM- and albumin-deficient mice. J Lipid Res. PMID 31462513
- Valenti L et al. (2012) Unraveling the genetics of fatty liver in obese children: additive effect of P446L GCKR and I148M PNPLA3 polymorphisms. Hepatology. PMID 22281838
- Goldberg AS et al. (2012) Cholesteryl ester transfer protein inhibitors for dyslipidemia: focus on dalcetrapib. Drug Des Devel Ther. PMID 23055695
- Todur SP et al. (2013) Association of CETP and LIPC Gene Polymorphisms with HDL and LDL Sub-fraction Levels in a Group of Indian Subjects: A Cross-Sectional Study. Indian J Clin Biochem. PMID 24426196
- Wolska A et al. (2017) Apolipoprotein C-II: New findings related to genetics, biochemistry, and role in triglyceride metabolism. Atherosclerosis. PMID 29100061
- Go GW et al. (2012) Low-density lipoprotein receptor (LDLR) family orchestrates cholesterol homeostasis. Yale J Biol Med. PMID 22461740